Fatty acid biosynthesis in Erwinia tasmaniensis (strain DSM 17950 / CFBP 7177 / CIP 109463 / NCPPB 4357 / Et1/99)

Class: Lipid metabolism

Member: Acyl carrier protein, gene acpP (ETA_20210), UniProt B2VDK4
  Location: Cytoplasm
  Function: Carrier of the growing fatty acid chain in fatty acid biosynthesis.
  Evidence for the pathway: by sequence model
Member: 3-hydroxydecanoyl-[acyl-carrier-protein] dehydratase, gene fabA (ETA_21060), UniProt B2VDE7, EC 4.2.1.59, 5.3.3.14
  a (3R)-hydroxyacyl-[ACP] = a (2E)-enoyl-[ACP] + H2O [RHEA:13097]
  (3R)-hydroxydecanoyl-[ACP] = (2E)-decenoyl-[ACP] + H2O [RHEA:41860]
  (2E)-decenoyl-[ACP] = (3Z)-decenoyl-[ACP] [RHEA:23568]
  Location: Cytoplasm
  Evidence for the pathway: by sequence model
Member: Enoyl-[acyl-carrier-protein] reductase [NADH], gene fabV (ETA_17430), UniProt B2VET7, EC 1.3.1.9
  a 2,3-saturated acyl-[ACP] + NAD(+) = a (2E)-enoyl-[ACP] + NADH + H(+) [RHEA:10240]
  Evidence for the pathway: by sequence model
